SMIM3: innate immunity interactions
Curated in InnateDB. Organism: Homo sapiens.

- ATP6V0C interacts with SMIM3 (physical association). two hybrid, PMID 25416956